Nef and signal transduction
Signed pathway graph from Reactome. Organism: Homo sapiens.
Genes (8): CD247, DOCK2, ELMO1, FYN, HCK, LCK, PAK2, RAC1

Fyn:Nef Complex is a complex of FYN, myristoylated Nef Protein (numerous variants)
Hck-1:Nef is a complex of HCK, myristoylated Nef Protein (numerous variants)
Lck:Nef is a complex of LCK, myristoylated Nef Protein (numerous variants)
Nef:T cell Receptor zeta:Lipid Raft: Pak 2 Complex is a complex of myristoylated Nef Protein (numerous variants), PAK2, UniProt:P20963-1 CD247
DOCK2:ELMO1:RAC1:Nef Complex is a complex of ELMO1, UniProt:P63000-1 RAC1, DOCK2, myristoylated Nef Protein (numerous variants)